Kinetic measurements of one enzymatic reaction
Homo sapiens: prostaglandin-I synthase (EC 5.3.99.4), PTGIS (Q16647). Source: Characterization of heme environment and mechanism of peroxide bond cleavage in human prostacyclin synthase (PMID 16406803).
  forward direction; tissue aorta

Reaction: Pyridine + PGIS <-> Enzyme-ligand complex (SABIO-RK)